A biosynthetic gene cluster
Organism: hypomontagnella monticulosa MUCL 54604 (NCBI taxon 2487000)
Biosynthetic class: PKS, Type I
Locus: GCA_902806465.1. Evidence linking the locus to the compound: Heterologous expression [doi:10.1039/d3cc04758j]
Annotation: completeness complete, quality high, entry retired (Invalid locus information GCA_902806465.1).

References: doi:10.1039/d3cc04758j, url:https://www.jstage.jst.go.jp/article/cpb1958/47/1/47_1_71/_pdf/-char/en

This cluster makes Multiforisin H (MIBiG BGC0003118).

Compounds
- Multiforisin H: C13H16O6, 268.0947 Da; class Cyclic polyketide; moieties Tetraketide pyrone; SMILES C/C=C/C1=C(C(=C(C(=O)O1)CO)OC)COC(=O)C; bioactivity: immunosuppressive at 0.9 µg/mL; structure evidence: NMR [doi:10.1039/d3cc04758j]; database ids npatlas:NPA010989